Organism: Bos taurus (Bovine)

Member: Isobutyryl-CoA dehydrogenase, mitochondrial, gene ACAD8, UniProt Q0NXR6, EC 1.3.8.5
  2-methylpropanoyl-CoA + oxidized [electron-transfer flavoprotein] + H(+) => 2-methylpropenoyl-CoA + reduced [electron-transfer flavoprotein] [RHEA:44180]
  (2S)-2-methylbutanoyl-CoA + oxidized [electron-transfer flavoprotein] + H(+) => (2E)-2-methylbut-2-enoyl-CoA + reduced [electron-transfer flavoprotein] [RHEA:48256]
  propanoyl-CoA + oxidized [electron-transfer flavoprotein] + H(+) => acryloyl-CoA + reduced [electron-transfer flavoprotein] [RHEA:31287]
  Cofactors: FAD
  Location: Mitochondrion
  Function: Isobutyryl-CoA dehydrogenase which catalyzes the conversion of 2-methylpropanoyl-CoA to (2E)-2-methylpropenoyl-CoA in the valine catabolic pathway. To a lesser extent, also able to catalyze the oxidation of (2S)-2-methylbutanoyl-CoA.
  Evidence for the pathway: by similarity
Member: 3-hydroxyisobutyrate dehydrogenase, mitochondrial, gene HIBADH, UniProt Q2HJD7, EC 1.1.1.31
  3-hydroxy-2-methylpropanoate + NAD(+) = 2-methyl-3-oxopropanoate + NADH + H(+) [RHEA:17681]
  Location: Mitochondrion
Member: 3-hydroxyisobutyryl-CoA hydrolase, mitochondrial, gene HIBCH, UniProt Q2HJ73, EC 3.1.2.4
  3-hydroxy-2-methylpropanoyl-CoA + H2O = 3-hydroxy-2-methylpropanoate + CoA + H(+) [RHEA:20888]
  Location: Mitochondrion

Pathway: L-valine degradation (amino-acid degradation) in Bos taurus (Bovine).
